Peptidoglycan biosynthesis in Paraburkholderia xenovorans (strain LB400)

Class: Cell wall biogenesis

Member: D-alanine--D-alanine ligase, gene ddl (Bxeno_A3907), UniProt Q13TZ4, EC 6.3.2.4
  2 D-alanine + ATP = D-alanyl-D-alanine + ADP + phosphate + H(+) [RHEA:11224]
  Cofactors: Mg(2+), Mn(2+)
  Location: Cytoplasm
  Evidence for the pathway: by sequence model
Member: Phospho-N-acetylmuramoyl-pentapeptide-transferase, gene mraY (Bxeno_A3912), UniProt Q13TY9, EC 2.7.8.13
  UDP-N-acetyl-alpha-D-muramoyl-L-alanyl-gamma-D-glutamyl-meso-2,6-diaminopimeloyl-D-alanyl-D-alanine + di-trans,octa-cis-undecaprenyl phosphate = di-trans,octa-cis-undecaprenyl diphospho-N-acetyl-alpha-D-muramoyl-L-alanyl-D-glutamyl-meso-2,6-diaminopimeloyl-D-alanyl-D-alanine + UMP [RHEA:28386]
  Cofactors: Mg(2+)
  Location: Cell inner membrane; Multi-pass membrane protein
  Evidence for the pathway: by sequence model
Member: Biosynthetic peptidoglycan transglycosylase, gene mtgA (Bxeno_A3855), UniProt Q13U46, EC 2.4.99.28
  [GlcNAc-(1->4)-Mur2Ac(oyl-L-Ala-gamma-D-Glu-L-Lys-D-Ala-D-Ala)](n)-di-trans,octa-cis-undecaprenyl diphosphate + beta-D-GlcNAc-(1->4)-Mur2Ac(oyl-L-Ala-gamma-D-Glu-L-Lys-D-Ala-D-Ala)-di-trans,octa-cis-undecaprenyl diphosphate = [GlcNAc-(1->4)-Mur2Ac(oyl-L-Ala-gamma-D-Glu-L-Lys-D-Ala-D-Ala)](n+1)-di-trans,octa-cis-undecaprenyl diphosphate + di-trans,octa-cis-undecaprenyl diphosphate + H(+) [RHEA:23708]
  Location: Cell inner membrane; Single-pass membrane protein
  Function: Peptidoglycan polymerase that catalyzes glycan chain elongation from lipid-linked precursors.
  Evidence for the pathway: by sequence model
Member: UDP-N-acetylglucosamine 1-carboxyvinyltransferase, gene murA (Bxeno_A3999), UniProt Q13TQ2, EC 2.5.1.7
  phosphoenolpyruvate + UDP-N-acetyl-alpha-D-glucosamine = UDP-N-acetyl-3-O-(1-carboxyvinyl)-alpha-D-glucosamine + phosphate [RHEA:18681]
  Location: Cytoplasm
  Function: Cell wall formation. Adds enolpyruvyl to UDP-N-acetylglucosamine.
  Evidence for the pathway: by sequence model
Member: UDP-N-acetylenolpyruvoylglucosamine reductase, gene murB (Bxeno_A3641), UniProt Q13UR0, EC 1.3.1.98
  UDP-N-acetyl-alpha-D-muramate + NADP(+) = UDP-N-acetyl-3-O-(1-carboxyvinyl)-alpha-D-glucosamine + NADPH + H(+) [RHEA:12248]
  Cofactors: FAD
  Location: Cytoplasm
  Function: Cell wall formation.
  Evidence for the pathway: by sequence model
Member: UDP-N-acetylmuramate--L-alanine ligase, gene murC (Bxeno_A3908), UniProt Q13TZ3, EC 6.3.2.8
  UDP-N-acetyl-alpha-D-muramate + L-alanine + ATP = UDP-N-acetyl-alpha-D-muramoyl-L-alanine + ADP + phosphate + H(+) [RHEA:23372]
  Location: Cytoplasm
  Evidence for the pathway: by sequence model
Member: UDP-N-acetylmuramoylalanine--D-glutamate ligase, gene murD (Bxeno_A3911), UniProt Q13TZ0, EC 6.3.2.9
  UDP-N-acetyl-alpha-D-muramoyl-L-alanine + D-glutamate + ATP = UDP-N-acetyl-alpha-D-muramoyl-L-alanyl-D-glutamate + ADP + phosphate + H(+) [RHEA:16429]
  Location: Cytoplasm
  Function: Cell wall formation. Catalyzes the addition of glutamate to the nucleotide precursor UDP-N-acetylmuramoyl-L-alanine (UMA).
  Evidence for the pathway: by sequence model
Member: UDP-N-acetylglucosamine--N-acetylmuramyl-(pentapeptide) pyrophosphoryl-undecaprenol N-acetylglucosamine transferase, gene murG (Bxeno_A3909), UniProt Q13TZ2, EC 2.4.1.227
  di-trans,octa-cis-undecaprenyl diphospho-N-acetyl-alpha-D-muramoyl-L-alanyl-D-glutamyl-meso-2,6-diaminopimeloyl-D-alanyl-D-alanine + UDP-N-acetyl-alpha-D-glucosamine = di-trans,octa-cis-undecaprenyl diphospho-[N-acetyl-alpha-D-glucosaminyl-(1->4)]-N-acetyl-alpha-D-muramoyl-L-alanyl-D-glutamyl-meso-2,6-diaminopimeloyl-D-alanyl-D-alanine + UDP + H(+) [RHEA:31227]
  Location: Cell inner membrane; Peripheral membrane protein; Cytoplasmic side
  Evidence for the pathway: by sequence model
